MNXR135456: trehalose 6-phosphate:phosphate beta-D-glucosyltransferase

Reaction: beta-D-glucose 1-phosphate (MNXM1106066) + D-glucose 6-phosphate (MNXM1364111) = phosphate (MNXM9)
Not balanced or not checked.
Compounds:
- beta-D-glucose 1-phosphate (MNXM1106066; chebi:57684), C6H11O9P, charge -2, SMILES O=P([O-])([O-])O[C@@H]1O[C@H](CO)[C@@H](O)[C@H](O)[C@H]1O
- D-glucose 6-phosphate (MNXM1364111; chebi:61548), C6H11O9P, charge -2, SMILES O=P([O-])([O-])OC[C@H]1OC(O)[C@H](O)[C@@H](O)[C@@H]1O
- phosphate (MNXM9; chebi:43474), HO4P, charge -2, SMILES [H]OP(=O)([O-])[O-]
EC numbers: 2.4.1.216 (trehalose 6-phosphate phosphorylase)

The same reaction in each source database:
- ModelSEED rxn07018 (trehalose 6-phosphate:phosphate beta-D-glucosyltransferase): Phosphate = D-glucose-6-phosphate + beta-D-Glucose 1-phosphate
